SCH9
Saccharomyces cerevisiae S288C, Gene Ontology annotations (SGD)

Regulator gene: S000001248, serine/threonine protein kinase SCH9

Targets (3):
- SKO1 (S000005111), Sko1p: target of protein serine/threonine kinase activity, direct assay, PMID 17568771
- HOM3 (S000000854), aspartate kinase: target of protein serine/threonine kinase activity, direct assay, PMID 25921291
- AMD1 (S000004498), AMP deaminase: target of protein serine/threonine kinase activity, direct assay, PMID 25921291
